Organism: Homo sapiens
Source: HGNC, mainclass

Members (8):
- P2RY1, P2RY11, P2RY12, P2RY13, P2RY14, P2RY2, P2RY4, P2RY6

Category: P2Y receptors